Ortholog: occludin
KEGG ortholog K06088
Symbol: OCLN

## Pathways
* Virion - Hepatitis viruses (map03272)
* Cornified envelope formation (map04382)
* Cell adhesion molecules (map04514)
* Tight junction (map04530)
* Leukocyte transendothelial migration (map04670)
* Pathogenic Escherichia coli infection (map05130)
* Hepatitis C (map05160)

## Diseases
* Pseudo-TORCH syndrome (H00840)

## Functional classification
* KEGG Orthology (KO) > Brite Hierarchies > Protein families: metabolism > Protein phosphatases and associated proteins
* Protein phosphatases and associated proteins > Protein serine/threonine phosphatases > Phosphoprotein phosphatases (PPPs) > Protein phosphatase-1 > PP1-interacting proteins (PIPs)

## Genes in model organisms
* Homo sapiens (human): OCLN
* Mus musculus (house mouse): Ocln
* Rattus norvegicus (rat): Ocln
* Danio rerio (zebrafish): si:ch73-61d6.3, oclna, oclnb, ocln1

## Cross-references
* TC: 9.B.41.1

## References
* Ando-Akatsuka Y et al. Interspecies diversity of the occludin sequence: cDNA cloning of human, mouse, dog, and rat-kangaroo homologues. J Cell Biol 133:43-7 (1996) PMID:8601611
* Suzuki T et al. PKC eta regulates occludin phosphorylation and epithelial tight junction integrity. Proc Natl Acad Sci U S A 106:61-6 (2009) doi:10.1073/pnas.0802741106
